One subsystem of iSynCJ816, a genome-scale metabolic model of Synechocystis sp. PCC 6803: 1 reaction and 1 gene.
The model file names no subsystems; reactions are grouped by the subsystem or pathway that their identifiers have in BiGG, VMH, KEGG or MetaCyc, so a group may be only a fragment of its pathway.

1. Pyruvate dehydrogenase (dihydrolipoamide dehydrogenase) reversible, EC 1.8.1.4
   Dihydrolipoamide C8H17NOS2 + Nicotinamide adenine dinucleotide <-> H+ + Lipoamide C8H15NOS2 + Nicotinamide adenine dinucleotide - reduced  (cytosol)
   Genes: lpdA

Subsystem: TCA cycle